NCF2 (Homo sapiens): relations recorded in PhosphoSitePlus

NCF2 has its phosphorylation controlled by MAPK1 [PMID 9931304, 20058876, 21552520, 23312004, 27251275].
NCF2 has its state changed by MAPK1 [PMID 8130204, 9435318, 9931304, 10400704, 11796733, 12732142 and 11 more].